Organism: Homo sapiens
Source: HTRIdb
Content: experimentally verified transcription factor binding to human genes, grouped by technique and paper

Chromatin Immunoprecipitation, PMID 12590140 (1):
NOS2

Chromatin Immunoprecipitation, PMID 17071613 (1):
- MMP9 (matrix metallopeptidase 9)

Transcription factor: KLF6 (KLF transcription factor 6)
